Monensin
organism not stated, Comparative Toxicogenomics Database, MeSH D008985

Monensin affects the localization of protein:
- ATP7A (PMID 14668139)
